Alpha-N-acetylgalactosaminidase (gene NAGA, UniProt Q9QWR8, HMDBP13600); also called Alpha-galactosidase B

Organism: Mus musculus
EC: 3.2.1.49
Specific function: Removes terminal alpha-N-acetylgalactosamine residues from glycolipids and glycopeptides. Required for the breakdown of glycolipids.
Domains: Melibiase_2 (PF16499), Melibiase_2_C (PF17450)

Reactions:
Water + IV3GalNAca-Gb4Cer = N-Acetyl-b-D-galactosamine + Globoside (experimental data; R05966)

Pathways:
Glycosphingolipid biosynthesis - globo and isoglobo series (map00603); Lysosome (map04142)

Associated metabolites:
Hapten

Gene Ontology:
Biological process: glycoside catabolic process; glycosylceramide catabolic process; oligosaccharide metabolic process; carbohydrate catabolic process; glycolipid catabolic process
Cellular component: cytoplasm; lysosome
Molecular function: protein homodimerization activity; alpha-galactosidase activity; alpha-N-acetylgalactosaminidase activity

References:
PMID 15489334, PMID 16141072, PMID 21183079, PMID 11471062, PMID 9787108, PMID 9602128